Organisms with evidence: Homo sapiens, Escherichia coli str. K-12 substr. MG1655, [Candida] boidinii, Thermotoga maritima, Mycoplasmoides pneumoniae M129, Spinacia oleracea, Lactobacillus delbrueckii subsp. bulgaricus, Synechocystis sp. PCC 6803, Arabidopsis thaliana, Lactococcus lactis, Methanocaldococcus jannaschii, Methanothermobacter thermautotrophicus str. Delta H, Pyrococcus woesei, Pyrococcus furiosus, Enterococcus faecalis, Escherichia coli B, Rhodospirillum rubrum, Thermococcus kodakarensis, Zea mays, Synechococcus elongatus PCC 7942 = FACHB-805, Saccharomyces cerevisiae, Hevea brasiliensis, Streptococcus mutans, Lactiplantibacillus plantarum, Methylorubrum extorquens AM1, Mycobacterium tuberculosis H37Rv, Daucus carota, Acetobacter aceti, Helicobacter pylori 26695, Haloarcula marismortui, Aspergillus terreus, Salmonella enterica subsp. enterica serovar Typhimurium, Azotobacter vinelandii, Helicobacter pylori SS1, Chlorobium limicola, Chlamydomonas reinhardtii, Synechocystis sp. PCC 6803 substr. Kazusa, Escherichia coli K-12, Pseudomonas savastanoi pv. phaseolicola
Source: MetaCyc
The source copy stores no step order; order and directions below are inferred from shared metabolites.

Reaction steps:
1. 3-phospho-D-glycerate + ATP <=> 3-phospho-D-glyceroyl phosphate + ADP (EC 2.7.2.3)
   enzyme: phosphoglycerate kinase [Homo sapiens], encoded by PGK2 (P07205); located in cytosol
   enzyme: phosphoglycerate kinase [Escherichia coli], encoded by pgk (b2926); cofactors: Mg2+; located in cytosol
   enzyme: phosphoglycerate kinase [Candida boidinii], encoded by PGK (Q5KTR2)
   enzyme: phosphoglycerate kinase [Thermotoga maritima], encoded by pgk (TM_0689); located in cytosol
   enzyme: 3-phosphoglycerate kinase, gene not recorded (protein cytosolic 3-phosphoglycerate kinase); inhibited by ATP
   enzyme: phosphoglycerate kinase [Mycoplasma pneumoniae], encoded by pgk (MPN_429); located in cytosol
   enzyme: phosphoglycerate kinase [Homo sapiens], encoded by PGK1 (MIG10)
   enzyme: 3-phosphoglycerate kinase [Spinacia oleracea], encoded by PGK1 (P29409); inhibited by ATP; located in chloroplast
   enzyme: phosphoglycerate kinase [Lactobacillus delbrueckii], encoded by pgk (O32756)
   enzyme: phosphoglycerate kinase [Synechocystis sp. PCC 6803], encoded by pgk; located in cytosol
   follows step 13
2. 3-phospho-D-glyceroyl phosphate + NADPH + H+ => D-glyceraldehyde 3-phosphate + phosphate + NADP+ (EC 1.2.1.13)
   enzyme: glyceraldehyde-3-phosphate dehydrogenase [Arabidopsis thaliana], encoded by GapA-1 (At3g26650)
3. D-glyceraldehyde 3-phosphate <=> glycerone phosphate (EC 5.3.1.1)
   enzyme: triosephosphate isomerase [Lactococcus lactis], encoded by tpiA (LL1134)
   enzyme: D-glyceraldehyde-3-phosphate aldose-ketose-isomerase [Methanocaldococcus jannaschii], encoded by tpiA (MJ1528)
   enzyme: triosephosphate isomerase [Lactobacillus delbrueckii], encoded by tpiA (O32757)
   enzyme: triose phosphate isomerase, gene not recorded (protein cytosolic triose phosphate isomerase); inhibited by β-D-fructose 1,6-bisphosphate, 2-phosphoglycolate, succinate, ATP, citrate, 2-phospho-D-glycerate (competitive), 2,3-diphospho-D-glycerate (competitive), β-D-glucose 6-phosphate, β-D-fructofuranose 6-phosphate, 3-phospho-D-glycerate (competitive), α-D-glucopyranose 1-phosphate, phosphoenolpyruvate (competitive), chloroacetol-phosphate (irreversible)
   enzyme: triosephosphate isomerase [Methanothermobacter thermautotrophicus], encoded by tpiA (MTH_1041)
   enzyme: triosephosphate isomerase [Thermotoga maritima], encoded by pgk (TM_0689); located in cytosol
   enzyme: triosephosphate isomerase [Synechocystis sp. PCC 6803], encoded by tpiA (Q95554)
   enzyme: triosephosphate isomerase [Homo sapiens], encoded by TPI1 (P60174)
   enzyme: triose phosphate isomerase [Pyrococcus woesei], encoded by tpiA (P62003)
   enzyme: triosephosphate isomerase [Mycoplasma pneumoniae], encoded by tpiA (MPN_629)
   enzyme: triosephosphate isomerase, gene not recorded (protein cytosolic triosephosphate isomerase); inhibited by iodoacetate, arsenate (competitive), 2-phosphoglycolate (competitive), copper sulfate, p-hydroxymercuribenzoate
   enzyme: triose-phosphate isomerase [Arabidopsis thaliana], encoded by CTIMC (At3g55440); inhibited by glutathione disulfide
   enzyme: triosephosphate isomerase, gene not recorded (protein plastidic triosephosphate isomerase); inhibited by p-hydroxymercuribenzoate, copper sulfate, iodoacetate, arsenate (competitive), 2-phospho-D-glycerate (competitive)
   enzyme: triose-phosphate isomerase [Escherichia coli], encoded by tpiA (b3919); inhibited by 2-phosphoglycolate (competitive); located in cytosol
4. glycerone phosphate + D-glyceraldehyde 3-phosphate <=> β-D-fructose 1,6-bisphosphate (EC 4.1.2.13)
   enzyme: fructose-1,6-bisphosphate aldolase, gene not recorded (protein cytosolic fructose-bisphosphate aldolase)
   enzyme: D-fructose-1,6-bisphosphate D-glyceraldehyde-3-phosphate-lyase (glycerone-phosphate-forming) [Methanocaldococcus jannaschii], encoded by MJ1585
   enzyme: fructose-1,6-bisphosphate aldolase, gene not recorded (protein fructose-1,6-bisphosphate aldolase subunit); inhibited by D-ribose 5-phosphate (competitive), AMP (competitive), ADP (competitive), ATP
   enzyme: fructose bisphosphate aldolase, gene not recorded (protein fructose bisphosphate aldolase subunit); inhibited by EDTA
   enzyme: fructose-bisphosphate aldolase [Homo sapiens], encoded by ALDOC (P09972), ALDOA (P04075)
   enzyme: fructose-1,6-bisphosphate aldolase [Spinacia oleracea], encoded by FBA2 (P16096); located in chloroplast
   enzyme: fructose-1,6-bisphosphate aldolase, gene not recorded; activated by D-ribose 5-phosphate; inhibited by L-dehydro-ascorbate, phosphoenolpyruvate, D-gluconate 6-phosphate
   enzyme: fructose-bisphosphate aldolase, gene not recorded
   enzyme: fructose bisphosphate aldolase [Escherichia coli], encoded by fbaA (b2925); cofactors: Zn2+; activated by ammonium, K+; inhibited by Ni2+, EDTA; located in cell wall (sensu Gram-negative Bacteria), inner membrane (sensu Gram-negative Bacteria), cytosol
   enzyme: fructose-1,6-bisphosphate aldolase [Methanocaldococcus jannaschii], encoded by aroA' (MJ0400)
   enzyme: fructose-bisphosphate aldolase, gene not recorded; cofactors: Zn2+
   enzyme: fructose-1,6-bisphosphate aldolase [Spinacia oleracea], encoded by FBA1 (P29356); located in cytosol
   enzyme: fructose-bisphosphate aldolase [Escherichia coli], encoded by fbaB (b2097); activated by citrate; inhibited by borohydride (irreversible); located in cytosol
   enzyme: fructose-1,6-bisphosphate aldolase [Pyrococcus furiosus], encoded by fba (PF1956); activated by citrate
   enzyme: D-fructose 1,6-bisphosphate aldolase, gene not recorded (protein fructose-1,6-biphosphate aldolase); inhibited by glycerone phosphate (competitive)
   enzyme: fructose-bisphosphate aldolase [Mycoplasma pneumoniae], encoded by fba (MPN_025)
   enzyme: fructose-bisphosphate aldolase [Homo sapiens], encoded by ALDOB (P05062); located in cytoplasm
   enzyme: fructose-bisphosphate aldolase [Enterococcus faecalis], encoded by fba
   enzyme: fructose-bisphosphate aldolase [Synechocystis sp. PCC 6803], encoded by fbaA (sll0018), fbaB (slr0943)
   follows step 2
5. β-D-fructose 1,6-bisphosphate + H2O => β-D-fructofuranose 6-phosphate + phosphate (EC 3.1.3.11)
   enzyme: fructose-1,6-bisphosphatase [Arabidopsis thaliana], encoded by FINS1 (At1g43670); located in cytoplasm, nucleus
   enzyme: fructose-1,6-bisphosphatase [Escherichia coli], encoded by fbp (b4232); cofactors: Mg2+; activated by sulfate, citrate, phosphoenolpyruvate; inhibited by β-D-glucose 6-phosphate, β-D-fructose 2,6-bisphosphate (competitive), phosphoenolpyruvate, AMP (noncompetitive); located in cytosol
   enzyme: fructose-1,6-bisphosphatase [Homo sapiens], encoded by FBP1 (P09467), FBP2 (O00757)
   enzyme: fructose 1,6-bisphosphatase [Synechocystis sp. PCC 6803], encoded by slr2094; inhibited by AMP
   enzyme: fructose-1,6-bisphosphatase [Escherichia coli], encoded by glpX (b3925); cofactors: Mn2+; activated by phosphoenolpyruvate; inhibited by phosphate (competitive), ADP, Li+; located in cytosol
   enzyme: fructose 1,6-bisphosphatase [Arabidopsis thaliana], encoded by HCEF1 (At3g54050); located in chloroplast stroma, chloroplast
   enzyme: fructose-1,6-biphosphate phosphatase [Escherichia coli], encoded by phoA (b0383); located in periplasm (sensu Gram-negative Bacteria)
   enzyme: fructose 1,6-bisphosphatase [Escherichia coli], encoded by ybhA (b0766); cofactors: Mg2+; located in cytosol
   enzyme: fructose-1,6-bisphosphatase [Escherichia coli], encoded by yggF (b2930); cofactors: Mn2+; activated by L-dithiothreitol; inhibited by phosphate, Li+, potassium chloride, ATP; located in cytosol
   enzyme: fructose 1,6-bisphosphatase [Synechocystis sp. PCC 6803], encoded by fbp (slr0952)
6. β-D-fructofuranose 6-phosphate + D-glyceraldehyde 3-phosphate <=> D-erythrose 4-phosphate + D-xylulose 5-phosphate (EC 2.2.1.1)
   enzyme: D-fructose 6-phosphate:D-glyceraldehyde-3-phosphate glycolaldehydetransferase, gene not recorded (protein transketolase)
   enzyme: transketolase [Escherichia coli], encoded by tktA (b2935); cofactors: thiamine diphosphate, Mn2+; inhibited by superoxide (irreversible); located in cytosol
   enzyme: transketolase [Mycoplasma pneumoniae], encoded by tktA (MPN_082); cofactors: thiamine diphosphate
   enzyme: transketolase [Escherichia coli], encoded by tktB (b2465); located in cytosol
   enzyme: D-fructose 6-phosphate:D-glyceraldehyde-3-phosphate glycolaldehydetransferase [Synechocystis sp. PCC 6803], encoded by tktA
   follows step 2
7. glycerone phosphate + D-erythrose 4-phosphate <=> D-sedoheptulose 1,7-bisphosphate (EC 4.1.2.13)
   enzyme: sedoheptulose-1,7-bisphosphate aldolase, gene not recorded
   enzyme: sedoheptulose-1,7-bisphosphate aldolase, gene not recorded; cofactors: Zn2+
   enzyme: sedoheptulose bisphosphate aldolase [Escherichia coli], encoded by fbaA (b2925); located in cell wall (sensu Gram-negative Bacteria), inner membrane (sensu Gram-negative Bacteria), cytosol
   enzyme: sedoheptulose-1,7-bisphosphate aldolase [Synechocystis sp. PCC 6803], encoded by fbaA (sll0018), fbaB (slr0943)
   follows step 3
8. H2O + D-sedoheptulose 1,7-bisphosphate => D-sedoheptulose 7-phosphate + phosphate (EC 3.1.3.37)
   enzyme: sedoheptulose bisphosphatase [Synechocystis sp. PCC 6803], encoded by slr2094; inhibited by AMP
9. D-sedoheptulose 7-phosphate + D-glyceraldehyde 3-phosphate <=> D-ribose 5-phosphate + D-xylulose 5-phosphate (EC 2.2.1.1)
   enzyme: sedoheptulose-7-phosphate:D-glyceraldehyde-3-phosphate glycoaldehyde transferase, gene not recorded (protein transketolase)
   enzyme: transketolase [Escherichia coli], encoded by tktB (b2465); located in cytosol
   enzyme: transketolase [Escherichia coli], encoded by tktA (b2935); cofactors: thiamine diphosphate, Mn2+, Mg2+; inhibited by aldehydo-D-arabinose 5-phosphate (competitive), 2'-methoxythiamine pyrophosphate; located in cytosol
   enzyme: sedoheptulose-7-phosphate:D-glyceraldehyde-3-phosphate glycoaldehyde transferase [Synechocystis sp. PCC 6803], encoded by tktA
   follows step 2
10. D-xylulose 5-phosphate <=> D-ribulose 5-phosphate (EC 5.1.3.1)
   enzyme: ribulose-phosphate 3-epimerase [Mycoplasma pneumoniae], encoded by rpe (MPN_251)
   enzyme: ribulose phosphate 3-epimerase, gene not recorded
   enzyme: pentose-5-phosphate 3-epimerase, gene not recorded
   enzyme: ribulose-phosphate 3-epimerase [Escherichia coli], encoded by rpe (b3386); cofactors: Fe2+; located in cytosol
   enzyme: pentose-5-phosphate 3-epimerase [Synechocystis sp. PCC 6803], encoded by rpe
   enzyme: pentose-5-phosphate 3-epimerase [Escherichia coli], encoded by rpe
   follows step 6
11. D-ribose 5-phosphate <=> D-ribulose 5-phosphate (EC 5.3.1.6)
   enzyme: ribose-5-phosphate isomerase A [Escherichia coli], encoded by rpiA (b2914); inhibited by aldehydo-D-arabinose 5-phosphate, AMP; located in cytosol
   enzyme: ribose 5-phosphate isomerase, gene not recorded
   enzyme: ribose-5-phosphate isomerase [Escherichia coli], encoded by rpiB (b4090); inhibited by iodoacetate; located in cytosol
   enzyme: ribose 5-phosphate isomerase [Synechocystis sp. PCC 6803], encoded by rpiA
   follows step 9
12. D-ribulose 5-phosphate + ATP <=> H+ + D-ribulose-1,5-bisphosphate + ADP (EC 2.7.1.19)
   enzyme: phosphoribulokinase, gene not recorded
   enzyme: phosphoribulokinase [Arabidopsis thaliana], encoded by PRK (At1g32060)
   enzyme: phosphoribulokinase [Synechocystis sp. PCC 6803], encoded by prk
   follows step 10
13. D-ribulose-1,5-bisphosphate + CO2 + H2O => 2 3-phospho-D-glycerate + 2 H+ (EC 4.1.1.39)
   enzyme: ribulose bisphosphate carboxylase [Arabidopsis thaliana], encoded by RBCS-3B (At5g38410) + RBCL (AtCg00490), RBCL (AtCg00490) + RBCS-1A (At1g67090), RBCS-2B (At5g38420) + RBCL (AtCg00490), RBCS-1B (At5g38430) + RBCL (AtCg00490)
   enzyme: ribulose bisphosphate carboxylase [Synechocystis sp. PCC 6803], encoded by cbbS (slr0012) + cbbL (slr0009); activated by Mg2+ (allosteric)
   enzyme: ribulose bisphosphate carboxylase [Rhodospirillum rubrum], encoded by cbbM (P04718); cofactors: Mg2+
   enzyme: ribulose bisphosphate carboxylase [Thermococcus kodakarensis], encoded by rbcL (TK2290)
14. 3-phospho-D-glycerate <=> 2-phospho-D-glycerate (EC 5.4.2.12)
   enzyme: 2,3-bisphosphoglycerate-independent phosphoglycerate mutase [Escherichia coli], encoded by gpmM (b3612); cofactors: Mn2+; located in cytosol
   enzyme: 2,3-bisphosphoglycerate-independent phosphoglycerate mutase [Mycoplasma pneumoniae], encoded by pgmI (MPN_628)
   enzyme: phosphoglycerate mutase [Methanothermobacter thermautotrophicus], encoded by apgM1 (MTH_1591), apgM2 (MTH_418)
   enzyme: 2,3-bisphosphoglycerate-independent phosphoglycerate mutase [Methanocaldococcus jannaschii], encoded by apgM1 (MJ1612); activated by Mg2+ (allosteric)
   enzyme: 2,3-bisphosphoglycerate-dependent phosphoglycerate mutase [Zea mays], encoded by PGAM-i (P30792); located in cytosol
   enzyme: phosphoglycerate mutase [Synechococcus elongatus], encoded by pgam1 (Q31R02)
   enzyme: 2,3-bisphosphoglycerate-independent phosphoglycerate mutase [Pyrococcus furiosus], encoded by pgm
15. 2-phospho-D-glycerate <=> phosphoenolpyruvate + H2O (EC 4.2.1.11)
   enzyme: phosphoglycerate enolase [Homo sapiens], encoded by ENO2 (P09104), ENO3 (P13929), ENO1 (P06733); located in cytosol
   enzyme: enolase [Pyrococcus furiosus], encoded by eno (PF0215); cofactors: Mn2+, Mg2+; inhibited by citrate (competitive), D-threo-isocitrate
   enzyme: enolase [Saccharomyces cerevisiae], encoded by ENO2 (YHR174W)
   enzyme: enolase, gene not recorded (protein cytosolic enolase); activated by Mg2+; inhibited by diphosphate (competitive), Ni2+ (competitive), 2-phosphoglycolate (competitive), fluoride, Ca2+ (noncompetitive)
   enzyme: enolase, gene not recorded (protein Eno); cofactors: Mg2+; inhibited by phosphate (competitive), fluoride (competitive)
   enzyme: enolase [Hevea brasiliensis], encoded by ENO1 (Q9LEJ0)
   enzyme: enolase [Synechococcus elongatus], encoded by eno (Synpcc7942_0639)
   enzyme: enolase, gene not recorded
   enzyme: phosphopyruvate hydratase [Methanothermobacter thermautotrophicus], encoded by eno (MTH_43)
   enzyme: enolase [Escherichia coli], encoded by eno (b2779); cofactors: Mg2+; inhibited by fluoride; located in cytosol, extracellular space, cytoskeleton
   enzyme: enolase [Streptococcus mutans], encoded by eno (SMU_1247); activated by Mg2+ (allosteric); inhibited by fluoride (competitive), fluoride (noncompetitive), acidulated phosphate fluoride (competitive)
   enzyme: enolase [Mycoplasma pneumoniae], encoded by eno (MPN_606)
   enzyme: enolase [Lactobacillus plantarum], encoded by eno (Q5NJY7)
   enzyme: enolase [Arabidopsis thaliana], encoded by LOC2 (At2g36530); located in cytoplasm
   enzyme: enolase, gene not recorded (protein plastidic enolase); activated by Mg2+; inhibited by Ca2+ (competitive), 2-phosphoglycolate (competitive), diphosphate (competitive), fluoride, Ni2+ (competitive)
   enzyme: enolase [Thermotoga maritima], encoded by eno; located in cytosol
   enzyme: enolase [Methylobacterium extorquens], encoded by eno
16. phosphoenolpyruvate + hydrogencarbonate => phosphate + oxaloacetate (EC 4.1.1.31)
   enzyme: phosphoenolpyruvate carboxylase, gene not recorded
   enzyme: phosphoenolpyruvate carboxylase [Arabidopsis thaliana], encoded by PPC3 (At3g14940); located in cytosol
   enzyme: phosphoenolpyruvate carboxylase, gene not recorded; cofactors: Mg2+; activated by β-D-glucose 6-phosphate (allosteric), glycine (allosteric); inhibited by (S)-malate (allosteric), L-aspartate (allosteric)
   enzyme: phosphoenolpyruvate carboxylase [Methanothermobacter thermautotrophicus], encoded by ppcA (MTH_943); activated by Mg2+ (allosteric); inhibited by GTP, L-aspartate, ATP, potassium chloride, sodium chloride, ADP
   enzyme: phosphoenolpyruvate carboxylase [Methylobacterium extorquens], encoded by ppcA (MexAM1_META1p1732)
   enzyme: phosphoenolpyruvate carboxylase, gene not recorded; activated by phosphate
   enzyme: phosphoenolpyruvate carboxylase [Escherichia coli], encoded by ppc (b3956); cofactors: Mg2+; activated by dioxane, acetyl-CoA (allosteric), β-D-fructose 1,6-bisphosphate (allosteric), GTP (allosteric), CDP, CMP, an alcohol; inhibited by L-aspartate (allosteric), (S)-malate (allosteric), (RS)-phosphomalate, phospholactate (competitive); located in cytosol
   enzyme: phosphoenolpyruvate carboxylase [Zea mays], encoded by pep1; located in cytoplasm
17. acetyl-CoA + H2O + oxaloacetate => citrate + coenzyme A + H+ (EC 2.3.3.3, 2.3.3.16, 2.3.3.1)
   enzyme: citrate synthase [Escherichia coli], encoded by gltA (b0720); activated by acetyl-CoA (allosteric), K+, ADP-D-ribose; inhibited by 2-oxoglutarate (allosteric), adenosine 3'-monophosphate (competitive), carboxymethyl-CoA, NADH (allosteric), propanoyl-CoA; located in cytosol
   enzyme: citrate synthase, gene not recorded
   enzyme: citrate synthase [Mycobacterium tuberculosis], encoded by gltA2 (Rv0896)
   enzyme: citrate synthase [Daucus carota], encoded by CS (O80433); located in mitochondrion
   enzyme: citrate synthase [Acetobacter aceti], encoded by aarA (P20901)
   enzyme: citrate synthase [Saccharomyces cerevisiae], encoded by CIT3 (YPR001W)
   enzyme: citrate synthase [Helicobacter pylori], encoded by gltA (HP_0026)
   enzyme: citrate synthase [Escherichia coli], encoded by prpC (b0333); located in cytosol
   enzyme: citrate synthase [Haloarcula marismortui], encoded by citZ (Q5UZI9)
   enzyme: citrate synthase [Homo sapiens], encoded by CS (O75390)
   enzyme: citrate synthase [Arabidopsis thaliana], encoded by CSY4 (At2g44350); located in mitochondrion
18. citrate <=> cis-aconitate + H2O (EC 4.2.1.3)
   enzyme: citrate dehydratase [Homo sapiens], encoded by ACO2 (Q99798); located in mitochondrial lumen
   enzyme: aconitase [Aspergillus terreus], encoded by Aco (O74699); located in mitochondrial lumen
   enzyme: aconitate hydratase [Salmonella enterica], encoded by acnB (STM0158), acnA (STM1712)
   enzyme: citrate hydro-lyase [Escherichia coli], encoded by acnB (b0118); cofactors: a [4Fe-4S] iron-sulfur cluster; located in cytosol
   enzyme: citrate hydro-lyase (cis-aconitate-forming), gene not recorded (protein aconitase)
   enzyme: Cytoplasmic aconitate hydratase [Homo sapiens], encoded by ACO1 (P21399); located in cytosol
   enzyme: aconitase [Arabidopsis thaliana], encoded by ACO1 (At4g35830)
   enzyme: citrate hydro-lyase (cis-aconitate-forming) [Mycobacterium tuberculosis], encoded by acn (Rv1475c)
   enzyme: aconitate hydratase [Saccharomyces cerevisiae], encoded by ACO1 (YLR304C)
   enzyme: citrate hydro-lyase (cis-aconitate-forming) [Escherichia coli], encoded by acnA (b1276); cofactors: a [4Fe-4S] iron-sulfur cluster; located in cytosol
19. cis-aconitate + H2O <=> D-threo-isocitrate (EC 4.2.1.3)
   enzyme: D-threo-isocitrate hydro-lyase (cis-aconitate-forming) [Mycobacterium tuberculosis], encoded by acn (Rv1475c)
   enzyme: D-threo-isocitrate hydro-lyase (cis-aconitate-forming) [Escherichia coli], encoded by acnA (b1276); cofactors: a [4Fe-4S] iron-sulfur cluster; located in cytosol
   enzyme: aconitate hydratase [Saccharomyces cerevisiae], encoded by ACO1 (YLR304C)
   enzyme: D-threo-isocitrate hydro-lyase [Escherichia coli], encoded by acnB (b0118); cofactors: a [4Fe-4S] iron-sulfur cluster; located in cytosol
   enzyme: aconitase [Arabidopsis thaliana], encoded by ACO1 (At4g35830)
   enzyme: aconitate hydratase [Homo sapiens], encoded by ACO1 (P21399); located in cytosol
   enzyme: D-threo-isocitrate hydro-lyase (cis-aconitate-forming), gene not recorded (protein aconitase)
   enzyme: aconitate hydratase [Homo sapiens], encoded by ACO2 (Q99798); located in mitochondrial lumen
20. D-threo-isocitrate + NADP+ <=> 2-oxoglutarate + CO2 + NADPH (EC 1.1.1.42)
   enzyme: NADP+-dependent isocitrate dehydrogenase [Arabidopsis thaliana], encoded by cICDH (At1g65930)
   enzyme: isocitrate dehydrogenase [Homo sapiens], encoded by IDH2 (P48735), IDH1 (O75874)
   enzyme: isocitrate dehydrogenase [Azotobacter vinelandii], encoded by icd (P16100)
   enzyme: isocitrate dehydrogenase [Haloarcula marismortui], encoded by icd (Q5UXA4)
   enzyme: isocitrate dehydrogenase [Helicobacter pylori], encoded by icd (B2ZP83)
   enzyme: isocitrate dehydrogenase [Escherichia coli], encoded by icd (b1136); cofactors: Mn2+; inhibited by 3-oxalomalate (competitive), oxaloacetate (competitive), glyoxylate (competitive), phenylglyoxal, phosphoenolpyruvate (allosteric); located in cytosol
   enzyme: NADP-dependent isocitrate dehydrogenase [Saccharomyces cerevisiae], encoded by IDP2 (YLR174W); inhibited by 2-oxoglutarate (competitive)
   enzyme: isocitrate dehydrogenase [Mycobacterium tuberculosis], encoded by icd1 (Rv3339c); cofactors: Zn2+, Mg2+
   enzyme: isocitrate dehydrogenase [Chlorobium limicola], encoded by idh (Q8L0X8); cofactors: NADPH; inhibited by oxaloacetate (competitive)
21. hν + a reduced plastocyanin + an oxidized ferredoxin [iron-sulfur] cluster [out] => an oxidized plastocyanin + a reduced ferredoxin [iron-sulfur] cluster [out] (EC 1.97.1.12)
   enzyme: photosystem I [Synechocystis sp. PCC 6803], encoded by psaK2 (sll0629) + psaM (smr0005) + psaL (slr1655) + psaK1 (ssr0390) + psaJ (sml0008) + psaL (smr0004) + psaF (sll0819) + psaE (ssr2831) + psaD (slr0737) + psaC (ssl0563) + psaA (slr1834) + psaB (slr1835); located in thylakoid membrane
   enzyme: ferredoxin oxidoreductase [Chlamydomonas reinhardtii], encoded by psaC (Q00914); located in chloroplast
   enzyme: photosystem I [Arabidopsis thaliana], encoded by PsaO (At1g08380) + PsaG (At1g55670) + PsaK (At1g30380) + PsaF (At1g31330) + PsaH1 (At3g16140) + PsaL (At4g12800) + psaE2 (At2g20260) + psaC (AtCg01060) + psaD1 (At4g02770) + psaA (AtCg00350) + psaB (AtCg00340); located in plastid
   enzyme: photosystem I [Synechococcus elongatus], encoded by psaL (Synpcc7942_2342) + psaK (Q31R80) + psaJ (Synpcc7942_1249) + psaI (P95823) + psaF (Q31NT9) + psaE (Synpcc7942_1322) + psaD (Q31PI7) + psaC (Synpcc7942_0535) + psaA (Synpcc7942_2049) + psaB (Synpcc7942_2048); located in thylakoid membrane
   enzyme: photosystem I [Chlamydomonas reinhardtii], encoded by PsaO (A8JCL6) + PsaL (A8IL32) + PsaK (P14225) + psaJ (P59777) + PsaI (A8IFG7) + PsaH (P13352) + PsaG (P14224) + PsaF (P12356) + PsaE (P12352) + PsaD (Q39615) + psaC (Q00914) + psaB (P09144) + psaA (P12154); located in chloroplast
   enzyme: photosystem I [Chlamydomonas reinhardtii], encoded by PsaN (Q9AXJ2); located in chloroplast thylakoid membrane
   enzyme: photosystem I, encoded by PsaN (P49107;P49107)
   follows step 22
22. a plastoquinol + 2 oxidized plastocyanin + 2 H+ [out] => a plastoquinone + 2 reduced plastocyanin + 4 H+ (EC 7.1.1.6)
   enzyme: plastoquinol-plastocyanin reductase [Chlamydomonas reinhardtii], encoded by petA (P23577) + petB (Q00471) + petD (P23230) + petG (Q08362) + petL (P50369) + PETN (CHLREDRAFT_177155) + petM (Q42496) + petC (P49728)
   enzyme: plastoquinol-plastocyanin reductase [Synechococcus elongatus], encoded by petC (Synpcc7942_1232) + petM (Synpcc7942_2426) + petD (Synpcc7942_2332) + petG (Synpcc7942_1479) + petN (Synpcc7942_0475) + petB (Synpcc7942_2331) + petA (Synpcc7942_1231)
   follows step 23
23. hν + 2 plastoquinone + 4 H+ [out] + 2 H2O => 2 plastoquinol + 4 H+ + oxygen (EC 1.10.3.9)
   enzyme: photosystem II [Synechococcus elongatus], encoded by psbA1 (Synpcc7942_0424) + psbD1 (Synpcc7942_0655) + psbE (Synpcc7942_1177) + psbF (Synpcc7942_1176) + psbB (Synpcc7942_0697) + psbC (Synpcc7942_0656) + psbH (Synpcc7942_0225) + psbM (Synpcc7942_0699) + psbN (Synpcc7942_0224) + psbO (Synpcc7942_0294) + psbT (Synpcc7942_0696) + psbU (Synpcc7942_1882) + psbI (Synpcc7942_1705) + psbJ (Synpcc7942_1174) + psbK (Synpcc7942_0456) + psbL (Synpcc7942_1175) + psbV (Synpcc7942_2010) + psbX (Synpcc7942_2016)
   enzyme: photosystem II [Synechocystis sp. PCC 6803 substr. Kazusa], encoded by psbX (sml0002) + psb28 (sll1398) + psbV (sll0258) + psbU (sll1194) + psbO (sll0427) + psbN (smr0009) + psbM (sml0003) + psbL (smr0007) + psbK (sml0005) + psbJ (smr0008) + psbI (sml0001) + psbH (ssl2598) + psbC (sll0851) + psbB (slr0906) + psbA1 (slr1181) + psbD (sll0849); cofactors: Fe2+, Ca2+
   enzyme: photosystem II [Chlamydomonas reinhardtii], encoded by Lhcb4 (Q93WD2) + PSBO (P12853) + PSBQ (P12852) + psbT (P37256) + psbM (P92277) + psbL (P32974) + psbJ (O19930) + psbH (P22666) + psbA (P07753) + psbD (P06007) + psbE (P48268) + psbB (P37255) + psbC (P10898) + psbK (P18263) + psbW (Q9SPI9) + psbZ (P92276)
   enzyme: photosystem II [Arabidopsis thaliana], encoded by PSBS (At1g44575) + PSBQ1 (At4g21280) + PPD1 (At4g15510) + PPD3 (At1g76450) + PPD4 (At1g77090) + PPD5 (At5g11450) + PPD6 (At3g56650) + psbI (AtCg00080) + psbH (AtCg00710) + psbE (AtCg00580) + psbC (AtCg00280) + psbB (AtCg00680) + PSBO1 (At5g66570) + PSBR (At1g79040) + PSBY (At1g67740) + ALB3 (At2g28800) + PSBW (At2g30570) + psbD (AtCg00270) + psbA (AtCg00020)
24. NADP+ + H+ + 2 reduced ferredoxin [iron-sulfur] cluster <=> 2 oxidized ferredoxin [iron-sulfur] cluster + NADPH (EC 1.18.1.2)
   enzyme: ferredoxin—NADP+ reductase [Saccharomyces cerevisiae], encoded by ARH1 (YDR376W)
   enzyme: ferredoxin-NADP oxidoreductase [Synechococcus elongatus], encoded by petH (Q31PL1); cofactors: FAD; located in thylakoid membrane
   enzyme: ferredoxin-NADP+ reductase [Escherichia coli], encoded by fpr (b3924); cofactors: FAD
25. 2-oxoglutarate + oxygen + 2 H+ => ethene + 3 CO2 + H2O (EC 1.13.12.19)
   enzyme: 2-oxoglutarate oxygenase/decarboxylase (ethylene-forming) [Pseudomonas syringae], encoded by efe (P32021); cofactors: Fe2+; inhibited by 5,5'-dithio-bis-2-nitrobenzoate, EDTA, tiron

Genes (158): PGK2, pgk, PGK, PGK1, GapA-1, tpiA, TPI1, CTIMC, MJ1585, ALDOC, FBA2, ALDOA, fbaA, aroA', FBA1, fbaB, fba, ALDOB, FINS1, fbp, FBP1, slr2094, FBP2, glpX, HCEF1, phoA, ybhA, yggF, tktA, tktB, rpe, rpiA, rpiB, PRK, prk, RBCS-3B, RBCL, cbbS, cbbL, RBCS-1A, RBCS-2B, RBCS-1B, cbbM, rbcL, gpmM, pgmI, apgM1, PGAM-i, apgM2, pgam1, pgm, ENO2, eno, ENO1, ENO3, LOC2, PPC3, ppcA, ppc, pep1, gltA, gltA2, CS, aarA, CIT3, prpC, citZ, CSY4, ACO2, Aco, acnB, ACO1, acn, acnA, cICDH, IDH2, icd, IDH1, IDP2, icd1, idh, psaK2, psaM, psaL, psaK1, psaJ, psaF, psaE, psaD, psaC, psaA, psaB, PsaO, PsaG, PsaK, PsaF, PsaH1, PsaL, psaE2, psaD1, psaK, psaI, PsaI, PsaH, PsaE, PsaD, PsaN, petA, petB, petD, petG, petL, PETN, petM, petC, petN, psbA1, psbD1, psbE, psbF, psbB, psbC, psbH, psbM, psbN, psbO, psbT, psbU, psbI, psbJ, psbK, psbL, psbV, psbX, psb28, psbD, Lhcb4, PSBO, PSBQ, psbA, psbW, psbZ, PSBS, PSBQ1, PPD1, PPD3, PPD4, PPD5, PPD6, PSBO1, PSBR, PSBY, ALB3, PSBW, ARH1, petH, fpr, efe

Pathway name: ethene biosynthesis V (engineered)

Identifier: PWY-7124
Synonyms: ethylene biosynthesis V (engineered)
Pathway class: Ethene Biosynthesis
Sub-pathways: oxygenic photosynthesis
Expected taxonomic range: Saccharomyces; Bacteria
Key reactions: photosystem II; photosystem I; ribulose bisphosphate carboxylase; photosystem II; photosystem I; ribulose bisphosphate carboxylase
